RHEA:58664: (S)-2-hydroxyglutarate dehydrogenase

Enzyme classification: EC 1.1.5.13, (S)-2-hydroxyglutarate dehydrogenase
Equation: (S)-2-hydroxyglutarate + a quinone = a quinol + 2-oxoglutarate
Participants:
- (S)-2-hydroxyglutarate [(S)-2-hydroxyglutarate(2−)]: CHEBI:16782; formula C5H6O5, charge -2; SMILES O=C([O-])CC[C@H](O)C(=O)[O-]
- a quinone [1,4-benzoquinones]: CHEBI:132124; formula C6O2R4, charge 0; SMILES [1*]C1=C([2*])C(=O)C([3*])=C([4*])C1=O
- a quinol [hydroquinones]: CHEBI:24646; formula C6H2O2R4, charge 0; SMILES [1*]c1c([2*])c(O)c([3*])c([4*])c1O
- 2-oxoglutarate [2-oxoglutarate(2−)]: CHEBI:16810; formula C5H4O5, charge -2; SMILES O=C([O-])CCC(=O)C(=O)[O-]
Reaction SMILES (left to right): O=C([O-])CC[C@H](O)C(=O)[O-].[1*]C1=C([2*])C(=O)C([3*])=C([4*])C1=O>>[1*]C1=C(O)C([4*])=C([3*])C(O)=C1[2*].O=C([O-])CCC(=O)C(=O)[O-]
Status: approved, chemically balanced.
Gene Ontology function: GO:0140696 (S)-2-hydroxyglutarate dehydrogenase (quinone) activity
Cross-references: EcoCyc RXN0-7319; MetaCyc RXN0-7319; KEGG R12217
Specific form of: (S)-2-hydroxyglutarate + A = 2-oxoglutarate + AH2 (RHEA:21252)

Enzymes curated in Swiss-Prot (3 proteins, 3 organisms):
- Escherichia coli (strain K12): lhgD, L-2-hydroxyglutarate dehydrogenase (P37339; physiological direction left-to-right; experimental; PMID:30498244)
- Escherichia coli O17:K52:H18 (strain UMN026 / ExPEC): ygaF, L-2-hydroxyglutarate dehydrogenase (B7N6P4; by sequence model)
- Salmonella houtenae: lhgO, L-2-hydroxyglutarate dehydrogenase (A0A5Y6MCT2; by sequence model)

Literature: PMID:18390652, PMID:30498244
